Organism: Homo sapiens

Regulation collected from pathway and interaction resources:
- E2F4 (Transcription factor E2F4) regulates transcription of [this gene product] [HTRIdb; PMID 17531812]
- Binding partners, no direction known: BLZF1 [HuRI, IntAct; PMID 25416956, 32296183]

Intercellular roles and location: intracellular, plasma membrane

Target: RAB39A
Identifier: Q14964
Protein name: Ras-related protein Rab-39A